# Nphs1 (NPHS1 adhesion molecule, nephrin)

Organism: Rattus norvegicus
Source: PhosphoSitePlus regulatory sites

Modified sites with a known effect (5):
- Y1127 phosphorylation: EDRIRNEyEESQWTG | function: molecular association, regulation; phosphorylation | protein binding: SHP-1 (induced) | PMID 25404734
- Y1152 phosphorylation: TAEVDPNyYSMRDFS | function: molecular association, regulation; phosphorylation | protein binding: SHP-1 (induced) | PMID 25404734
- Y1153 phosphorylation: AEVDPNYySMRDFSP | process: cytoskeletal reorganization | protein binding: PIK3R1 (induced) | PMID 18033240
- Y1204 phosphorylation: PGAWGPLyDEVRMDP | function: molecular association, regulation; phosphorylation | process: cytoskeletal reorganization | protein binding: NCK1 (effect not reported); PLCE1 (induced) | PMID 16934223; 18256598; 19179337; 22013520
- Y1228 phosphorylation: CEDPRGIyDQVAADM | function: molecular association, regulation | process: cytoskeletal reorganization | protein binding: NCK1 (effect not reported) | PMID 16934223; 18256598; 22013520

Protein type: Cell adhesion; Immunoglobulin superfamily; Membrane protein, integral
UniProt: Q9R044
